2-Oxopentanoic acid
KEGG compound C06255
Also called: 2-Oxovalerate; 2-Oxopentanoate; alpha-Ketovaleric acid

Properties:
- Formula: C5H8O3
- Exact mass: 116.0473
- Mol weight: 116.12

Reactions:
- 2-Propylmalate + CoA <=> 2-Oxopentanoic acid + Acetyl-CoA + H2O (R05063, EC 4.1.3.-)

Classification:
- Compounds with biological roles > Organic acids > Carboxylic acids > 2-Oxocarboxylic acids
- Lipids > FA  Fatty acyls > FA01 Fatty Acids and Conjugates > FA0106 Oxo fatty acids

Cross-references:
- CAS: 1821-02-9
- PubChem: 8494
- ChEBI: 33033
- LIPIDMAPS: LMFA01060004
- PDB-CCD: 69O[PDBj]
- J-GLOBAL: J150.812A
